EC 2.7.3.9: phosphoenolpyruvate-protein phosphotransferase (BRENDA) (part 4 of 4)
Reaction: phosphoenolpyruvate + protein histidine = pyruvate + protein N-pros-phosphohistidine

Names used:
- enzyme I is part of the phosphoenolpyruvate-carbohydrate phosphotransferase system; Escherichia coli [Escalante 2012]
- enzyme I is part of the phosphoenolpyruvate-dependent carbohydrate:phosphotransferase system; Escherichia coli [Gabor 2011]
- enzyme I is part of the phosphoenolpyruvate: sugar phosphotransferase system; Caldanaerobacter subterraneus subsp. tengcongensis [Navdaeva 2011]
- enzyme II is part of the bacterial phosphoenolpyruvate:sugar phosphotransferase system in Escherichia coli; Corynebacterium glutamicum [Gaigalat 2007]
- the enzyme is part of the phosphoenolpyruvate:sugar phosphotransferase system; Salmonella enterica subsp. enterica serovar Typhimurium [Sutrina 2007]
- EIC (C-terminal domain of enzyme I); Caldanaerobacter subterraneus subsp. tengcongensis, Escherichia coli [Navdaeva 2011, Yun 2012]
- EIN (N-terminal domain of enzyme I); Streptomyces coelicolor, Escherichia coli [Domenech 2012a, Yun 2012]
- enzyme I; Salmonella enterica subsp. enterica serovar Typhimurium [Lim 2019]
- enzyme I (component of the phosphotransferase system); Escherichia coli [Lazazzera 2010]
- enzyme I of the phosphotransferase system; Streptococcus salivarius, Bacillus subtilis, Streptomyces coelicolor, Escherichia coli, Staphylococcus carnosus [Casabon 2006, Hurtado-Gomez 2006, Patel 2006a, Patel 2006b, Marquez 2006, Teplyakov 2006]
- non-sugar-specific phosphotransferase; Streptomyces coelicolor [Hurtado-Gomez 2008]
- PEP:sugar phosphotransferase system enzyme I; Caldanaerobacter subterraneus subsp. tengcongensis, Streptococcus salivarius, Bacillus subtilis, Streptomyces coelicolor, Escherichia coli, Staphylococcus carnosus [Oberholzer 2005, Casabon 2006, Hurtado-Gomez 2006, Patel 2006a, Patel 2006b, Marquez 2006, Teplyakov 2006]
- PEP:sugar PT; Streptomyces coelicolor [Hurtado-Gomez 2008]
- phosphoenolpyruvate protein phosphotransferase; Streptococcus pneumoniae [Mizrachi Nebenzahl 2016a]
- phosphoenolpyruvate-dependent phosphotransferase; Escherichia coli [Huang 2013]
- phosphoenolpyruvate-dependent phosphotransferase system; Bacillus subtilis [Morabbi Heravi 2018]
- phosphoenolpyruvate-dependent phosphotransferase system enzyme I; Clostridium tyrobutyricum [Jiang 2010]
- phosphoenolpyruvate-protein phosphotransferase; Streptococcus salivarius, Bacillus subtilis, Streptomyces coelicolor, Escherichia coli, Staphylococcus carnosus [Casabon 2006, Hurtado-Gomez 2006, Patel 2006a, Patel 2006b, Marquez 2006, Teplyakov 2006]
- phosphoenolpyruvate:carbohydrate phosphotransferase system; Salmonella enterica subsp. enterica serovar Typhimurium [Lim 2019]
- phosphoenolpyruvate:glucose/mannose phosphotransferase system (enzyme I); Streptococcus thermophilus [Cochu 2003]
- phosphoenolpyruvate:glycose phosphotransferase system; Escherichia coli [Patel 2004]
- phosphoenolpyruvate:glycose phosphotransferase system enzyme I; Escherichia coli [Meadow 2005]
- phosphoenolpyruvate:protein-L-histidine N-pros-phosphotransferase; Streptococcus salivarius, Bacillus subtilis, Streptomyces coelicolor, Escherichia coli, Staphylococcus carnosus [Casabon 2006, Hurtado-Gomez 2006, Patel 2006a, Patel 2006b, Marquez 2006, Teplyakov 2006]
- phosphoenolpyruvate:sugar phosphotransferase; Streptomyces coelicolor [Hurtado-Gomez 2008]
- phosphoenolpyruvate:sugar phosphotransferase system; Corynebacterium glutamicum, Salmonella enterica subsp. enterica serovar Typhimurium [Gaigalat 2007, Sutrina 2007]
- phosphotransferase enzyme I; Escherichia coli [Dimitrova 2003]
- phosphotransferase system component enzyme I; Haloferax volcanii [Pickl 2012]
- phosphotransferase system enzyme I; Streptococcus salivarius, Bacillus subtilis, Streptomyces coelicolor, Escherichia coli, Staphylococcus carnosus, Corynebacterium glutamicum, Vibrio cholerae serotype O1 [Casabon 2006, Hurtado-Gomez 2006, Patel 2006a, Patel 2006b, Marquez 2006, Teplyakov 2006, Gaigalat 2007, Houot 2010]
- protein kinase enzyme I; Haloferax volcanii [Pickl 2012]
- PTS; Corynebacterium glutamicum, Bacillus subtilis, Salmonella enterica subsp. enterica serovar Typhimurium [Gaigalat 2007, Morabbi Heravi 2018, Lim 2019]
- ptsA; Caldanaerobacter subterraneus subsp. tengcongensis, Streptococcus pneumoniae, Bacillus subtilis [Navdaeva 2011, Mizrachi Nebenzahl 2016a, Morabbi Heravi 2018, Mizrachi Nebenzahl 2016b]
- ptsI; Streptococcus thermophilus, Escherichia coli, Haloferax volcanii, Salmonella enterica subsp. enterica serovar Typhimurium [Cochu 2003, Gabor 2011, Pickl 2012, Pereira 2012, Lim 2019]
- YpqE; Bacillus subtilis [Morabbi Heravi 2018]

References:
[Cochu 2003] Cochu, A.; Vadeboncoeur, C.; Moineau, S.; Frenette, M. Genetic and biochemical characterization of the phosphoenolpyruvate:glucose/mannose phosphotransferase system of Streptococcus thermophilus (2003), Appl. Environ. Microbiol., 69, 5423-5432.
[Meadow 2005] Meadow, N.D.; Mattoo, R.L.; Savtchenko, R.S.; Roseman, S. Transient state kinetics of Enzyme I of the phosphoenolpyruvate:glycose phosphotransferase system of Escherichia coli: equilibrium and second-order rate constants for the phospho transfer reactions with phosphoenolpyruvate and HPr (2005), Biochemistry, 44, 12790-12796.
[Oberholzer 2005] Oberholzer, A.E.; Bumann, M.; Schneider, P.; Bachler, C.; Siebold, C.; Baumann, U.; Erni, B. Crystal structure of the phosphoenolpyruvate-binding enzyme I-domain from the Thermoanaerobacter tengcongensis PEP:sugar phosphotransferase system (PTS) (2005), J. Mol. Biol., 346, 521-532.
[Patel 2004] Patel, H.V.; Vyas, K.A.; Li, X.; Savtchenko, R.; Roseman, S. Subcellular distribution of enzyme I of the Escherichia coli phosphoenolpyruvate:glycose phosphotransferase system depends on growth conditions (2004), Proc. Natl. Acad. Sci. USA, 101, 17486-17491.
[Dimitrova 2003] Dimitrova, M.N.; Peterkofsky, A.; Ginsburg, A. Opposing effects of phosphoenolpyruvate and pyruvate with Mg(2+) on the conformational stability and dimerization of phosphotransferase enzyme I from Escherichia coli (2003), Protein Sci., 12, 2047-2056.
[Casabon 2006] Casabon, I.; Couture, M.; Vaillancourt, K.; Vadeboncoeur, C. Synthesis of HPr(Ser-P)(His-P) by enzyme I of the phosphoenolpyruvate: sugar phosphotransferase system of Streptococcus salivarius (2006), Biochemistry, 45, 6692-6702.
[Hurtado-Gomez 2006] Hurtado-Gomez, E.; Fernandez-Ballester, G.; Nothaft, H.; Gomez, J.; Titgemeyer, F.; Neira, J.L. Biophysical characterization of the enzyme I of the Streptomyces coelicolor phosphoenolpyruvate:sugar phosphotransferase system (2006), Biophys. J., 90, 4592-4604.
[Patel 2006a] Patel, H.V.; Vyas, K.A.; Savtchenko, R.; Roseman, S. The monomer/dimer transition of enzyme I of the Escherichia coli phosphotransferase system (2006), J. Biol. Chem., 281, 17570-17578.
[Patel 2006b] Patel, H.V.; Vyas, K.A.; Mattoo, R.L.; Southworth, M.; Perler, F.B.; Comb, D.; Roseman, S. Properties of the C-terminal domain of enzyme I of the Escherichia coli phosphotransferase system (2006), J. Biol. Chem., 281, 17579-17587.
[Marquez 2006] Marquez, J.; Reinelt, S.; Koch, B.; Engelmann, R.; Hengstenberg, W.; Scheffzek, K. Structure of the full-length enzyme I of the phosphoenolpyruvate-dependent sugar phosphotransferase system (2006), J. Biol. Chem., 281, 32508-32515.
[Teplyakov 2006] Teplyakov, A.; Lim, K.; Zhu, P.P.; Kapadia, G.; Chen, C.C.; Schwartz, J.; Howard, A.; Reddy, P.T.; Peterkofsky, A.; Herzberg, O. Structure of phosphorylated enzyme I, the phosphoenolpyruvate:sugar phosphotransferase system sugar translocation signal protein (2006), Proc. Natl. Acad. Sci. USA, 103, 16218-16223.
[Hurtado-Gomez 2008] Hurtado-Gomez, E.; Abian, O.; Munoz, F.J.; Hernaiz, M.J.; Velazquez-Campoy, A.; Neira, J.L. Defining the epitope region of a peptide from the Streptomyces coelicolor phosphoenolpyruvate:sugar phosphotransferase system able to bind to the enzyme I (2008), Biophys. J., 95, 1336-1348.
[Gaigalat 2007] Gaigalat, L.; Schlueter, J.P.; Hartmann, M.; Mormann, S.; Tauch, A.; Puehler, A.; Kalinowski, J. The DeoR-type transcriptional regulator SugR acts as a repressor for genes encoding the phosphoenolpyruvate:sugar phosphotransferase system (PTS) in Corynebacterium glutamicum (2007), BMC Mol. Biol., 8, 104.
[Sutrina 2007] Sutrina, S.L.; Inniss, P.I.; Lazarus, L.; Inglis, L.; Maximilien, J. Replacing the general energy-coupling proteins of the phosphoenolpyruvate:sugar phosphotransferase system of Salmonella typhimurium with fructose-inducible counterparts results in the inability to utilize nonphosphotransferase system sugars (2007), Can. J. Microbiol., 53, 586-598.
[Jiang 2010] Jiang, L.; Cai, J.; Wang, J.; Liang, S.; Xu, Z.; Yang, S.T. Phosphoenolpyruvate-dependent phosphorylation of sucrose by Clostridium tyrobutyricum ZJU 8235: evidence for the phosphotransferase transport system (2010), Biores. Technol., 101, 304-309.
[Escalante 2012] Escalante, A.; Salinas Cervantes, A.; Gosset, G.; Bolívar, F. Current knowledge of the Escherichia coli phosphoenolpyruvate-carbohydrate phosphotransferase system: peculiarities of regulation and impact on growth and product formation (2012), Appl. Microbiol. Biotechnol., 94, 1483-1494.
[Domenech 2012a] Domenech, R.; Martinez-Gomez, A.; Aguado-Llera, D.; Martinez-Rodriguez, S.; Clemente-Jimenez, J.; Velazquez-Campoy, A.; Neira, J. Stability and binding of the phosphorylated species of the N-terminal domain of enzyme I and the histidine phosphocarrier protein from the Streptomyces coelicolor phosphoenolpyruvate:sugar phosphotransferase system (2012), Arch. Biochem. Biophys., 526, 44-53.
[Navdaeva 2011] Navdaeva, V.; Zurbriggen, A.; Waltersperger, S.; Schneider, P.; Oberholzer, A.; Baehler, P.; Baechler, C.; Grieder, A.; Baumann, U.; Erni, B. Phosphoenolpyruvate: sugar phosphotransferase system from the hyperthermophilic Thermoanaerobacter tengcongensis (2011), Biochemistry, 50, 1184-1193.
[Gabor 2011] Gabor, E.; Goehler, A.K.; Kosfeld, A.; Staab, A.; Kremling, A.; Jahreis, K. The phosphoenolpyruvate-dependent glucose-phosphotransferase system from Escherichia coli K-12 as the center of a network regulating carbohydrate flux in the cell (2011), Eur. J. Cell Biol., 90, 711-720.
[Houot 2010] Houot, L.; Chang, S.; Pickering, B.; Absalon, C.; Watnick, P. The phosphoenolpyruvate phosphotransferase system regulates Vibrio cholerae biofilm formation through multiple independent pathways (2010), J. Bacteriol., 192, 3055-3067.
[Lazazzera 2010] Lazazzera, B. The phosphoenolpyruvate phosphotransferase system: As important for biofilm formation by Vibrio cholerae as it is for metabolism in Escherichia coli (2010), J. Bacteriol., 192, 4083-4085.
[Pickl 2012] Pickl, A.; Johnsen, U.; Schoenheit, P. Fructose degradation in the haloarchaeon Haloferax volcanii involves a bacterial type phosphoenolpyruvate-dependent phosphotransferase system, fructose-1-phosphate kinase, and class II fructose-1,6-bisphosphate aldolase (2012), J. Bacteriol., 194, 3088-3097.
[Pereira 2012] Pereira, C.; Santos, A.; Bejerano-Sagie, M.; Correia, P.; Marques, J.; Xavier, K. Phosphoenolpyruvate phosphotransferase system regulates detection and processing of the quorum sensing signal autoinducer-2 (2012), Mol. Microbiol., 84, 93-104.
[Yun 2012] Yun, Y.; Suh, J. Calorimetric and spectroscopic investigation of the interaction between the C-terminal domain of enzyme I and its ligands (2012), Protein Sci., 21, 1726-1733.
[Huang 2013] Huang, K.J.; Lin, S.H.; Lin, M.R.; Ku, H.; Szkaradek, N.; Marona, H.; Hsu, A.; Shiuan, D. Xanthone derivatives could be potential antibiotics: virtual screening for the inhibitors of enzyme I of bacterial phosphoenolpyruvate-dependent phosphotransferase system (2013), J. Antibiot., 66, 453-458.
[Mizrachi Nebenzahl 2016a] Mizrachi Nebenzahl, Y.; Blau, K.; Kushnir, T.; Shagan, M.; Portnoi, M.; Cohen, A.; Azriel, S.; Malka, I.; Adawi, A.; Kafka, D.; Dotan, S.; Guterman, G.; Troib, S.; Fishilevich, T.; Gershoni, J.M.; Braiman, A.; Mitchell, A.M.; Mitchell, T.J.; Porat, N.; Goliand, I.; Chalifa Caspi, V.; Swiatlo, E.; Tal, M.; Ellis, R.; Elia, N.; Dagan, R. Streptococcus pneumoniae cell-wall-localized phosphoenolpyruvate protein phosphotransferase can function as an adhesin: identification of its host target molecules and evaluation of its potential as a vaccine (2016), PLoS ONE, 11, e0150320.
[Morabbi Heravi 2018] Morabbi Heravi, K.; Altenbuchner, J. Cross talk among transporters of the phosphoenolpyruvate-dependent phosphotransferase system in Bacillus subtilis (2018), J. Bacteriol., 200, e00213-18 .
[Lim 2019] Lim, S.; Seo, H.; Jeong, J.; Yoon, H. Understanding the multifaceted roles of the phosphoenolpyruvate phosphotransferase system in regulation of Salmonella virulence using a mutant defective in ptsI and crr expression (2019), Microbiol. Res., 223-225, 63-71 .
[Mizrachi Nebenzahl 2016b] Mizrachi Nebenzahl, Y.; Blau, K.; Kushnir, T.; Shagan, M.; Portnoi, M.; Cohen, A.; Azriel, S.; Malka, I.; Adawi, A.; Kafka, D.; Dotan, S.; Guterman, G.; Troib, S.; Fishilevich, T.; Gershoni, J.M.; Braiman, A.; Mitchell, A.M.; Mitchell, T.J.; Porat, N.; Goliand, I.; Chalifa Caspi, V.; Swiatlo, E.; Tal, Streptococcus pneumoniae cell-wall-localized phosphoenolpyruvate protein phosphotransferase can function as an adhesin identification of its host target molecules and evaluation of its potential as a vaccine (2016), PLoS ONE, 11, e0150320 .